RP1 (retinitis pigmentosa 1 (autosomal dominant))
Signalling relations curated in SPIKE. Organism: Homo sapiens.

Interacts with: LMO2 (Y2H) [PMID 16189514]; MAPRE3 (Y2H) [PMID 16189514]; NIF3L1 (Y2H) [PMID 16189514]; RP1 (Y2H) [PMID 16189514]; RP1 (Y2H) [PMID 16189514]; PHLDA3 (IP) [PMID 17353931]